Inhibition of death receptor signaling as a mechanism of tumor immune escape
Inhibition of Death Receptor Signaling by Flice-Inhibitory Protein as a Mechanism for Immune Escape of Tumors. Lars E. French, et al. J Exp Med. 1999 Oct 4;190(7):891-894. PMC2195651, F2

Inhibition of death receptor signaling as a mechanism of tumor immune escape. CTLs use two major pathways (perforin/granzyme granule exocytosis and Fas) to induce target cell (tumor) death by apoptosis after TCR–MHC–peptide complex engagement. By downregulating Fas surface expression or by producing FLIP, tumor cells can escape immune destruction mediated by the Fas death receptor signaling pathway in vivo, despite the persistence of a functional perforin/granzyme granule exocytosis pathway.
